Left side:
- N(alpha)-acetyl-L-histidine [N-acetyl-L-histidinate]: CHEBI:57772; formula C8H10N3O3, charge -1; SMILES CC(=O)N[C@@H](Cc1cnc[nH]1)C(=O)[O-]
- H2O [water]: CHEBI:15377; formula H2O, charge 0; SMILES O
Right side:
- L-histidine [L-histidine zwitterion]: CHEBI:57595; formula C6H9N3O2, charge 0; SMILES [NH3+][C@@H](Cc1c[nH]cn1)C(=O)[O-]
- acetate: CHEBI:30089; formula C2H3O2, charge -1; SMILES CC(=O)[O-]
Reaction SMILES (left to right): CC(=O)N[C@@H](CC1=CN=CN1)C(=O)[O-].[H]O[H]>>[NH3+][C@@H](CC1=CNC=N1)C(=O)[O-].CC(=O)[O-]
Status: approved, chemically balanced.

Enzymes curated in Swiss-Prot (3 proteins, 3 organisms):
- Mus musculus (Mouse): Acy3, N-acyl-aromatic-L-amino acid amidohydrolase (carboxylate-forming) (Q91XE4; experimental; PMID:14656720)
- Homo sapiens (Human): ACY3, N-acyl-aromatic-L-amino acid amidohydrolase (carboxylate-forming) (Q96HD9; by similarity)
- Rattus norvegicus (Rat): Acy3, N-acyl-aromatic-L-amino acid amidohydrolase (carboxylate-forming) (Q5M876; by similarity)

Literature: PMID:17012540, PMID:14656720

These participants make up RHEA:86759: N(alpha)-acetyl-L-histidine + H2O = L-histidine + acetate
Specific form of: an N-acyl-aromatic L-alpha-amino acid + H2O = an aromatic L-alpha-amino acid + a carboxylate (RHEA:54184)
